Ortholog: TetR/AcrR family transcriptional regulator, cmeABC operon repressor
KEGG ortholog K18992
Symbol: cmeR

Functional classification:
* KEGG Orthology (KO) > Brite Hierarchies > Protein families: genetic information processing > Transcription factors
* Transcription factors > Prokaryotic type > Helix-turn-helix > TetR/AcrR family

Cross-references:
* COG: COG1309

References:
* Lin J et al. CmeR functions as a transcriptional repressor for the multidrug efflux pump CmeABC in Campylobacter jejuni. Antimicrob Agents Chemother 49:1067-75 (2005) PMID:15728904
